LSB3 (SGD:S000002968)
GO-CAM causal activity model. Organism: Saccharomyces cerevisiae S288C.

Annotated activities:
- LSB3 has no recorded molecular function [GO_REF:0000015]
- LSB3 acts in actin cortical patch localization [PMID 19158382]
Other statements:
- LSB3 (located in cellular bud neck) [PMID 14562095]
- LSB3 (located in cytoplasm) [PMID 14562095]
- LSB3 (located in mitochondrion) [PMID 14562095]